Curated chemical-gene interactions, Comparative Toxicogenomics Database
Organism: Mus musculus

The compound analog results in increased expression of protein:
- Cflar, Mcl1 (PMID 25125499)

Interactions in context:
- the compound analog inhibits the reaction [Glycochenodeoxycholic Acid results in increased cleavage of CASP3 protein] (PMID 25125499)
- Glycochenodeoxycholic Acid promotes the reaction [the compound analog results in increased expression of CFLAR protein] (PMID 25125499)
- the compound analog promotes the reaction [Glycochenodeoxycholic Acid results in increased expression of CFLAR protein] (PMID 25125499)
- the compound analog inhibits the reaction [Glycochenodeoxycholic Acid results in decreased expression of and results in increased degradation of MCL1 protein] (PMID 25125499)
- [NR5A2 gene mutant form results in increased susceptibility to Dietary Fats] which results in increased abundance of the compound (PMID 29515023)
- [NR5A2 gene mutant form results in increased susceptibility to Dietary Fats] which results in increased abundance of the compound analog (PMID 29515023)
- [TP53 protein mutant form results in increased susceptibility to Niclosamide] which results in increased abundance of the compound (PMID 30258081)

Effects on cell and tissue processes:
- [[Air Pollutants results in increased abundance of Particulate Matter] which affects glycerophospholipid metabolic process] which results in increased abundance of the compound, in Liver (PMID 36858098)
- [Zearalenone affects metabolic process] which results in increased abundance of the compound analog, in Liver (PMID 34537261)
- [aristolochic acid I affects regulation of primary metabolic process] which affects the abundance of the compound, in Testis (PMID 31009690)

Compound: lysophosphatidylethanolamine (MeSH C008301)
